Fingerprint global chromatin profiling in breast cancer signaling
Histone Signatures Predict Therapeutic Efficacy in Breast Cancer. , et al. IEEE Open J Eng Med Biol. 2020;1:74-82. PMC7207876, F4

Fingerprint global chromatin profiling in breast cancer signaling. The crosstalk among histone signature pathways is depicted by linking inferred proteins/protein complexes generated from STRINGdb PPI for signaling pathways that may interact with the CDK pathway in cancer signaling landscape. As part of cell cycle regulation, inhibition of CDK by flavopiridol and dinaciclib is highlighted showing molecular cascades of interactions among BRD4, NSD3, SRRM2, NOLC1, MYC with the P-TEFb complex and its recruitment to promoter region to block transcriptional elongation of RNA Pol II (the first blue dashed oval). As a consequence, reduced levels of H3K27me3K36me3, H3K4me1, and H3K4me2 are observed. Examples of crosstalk includes: Ikkb inhibiting TPX2 which binds to AURKA to activate CDK targeting the intrinsic kinase activity directed towards RNA Pol II (pink dashed oval); reduction of Map3K7 brings JNK level down resulting in an increase of H3K56me2 level; hyperactive RAS acts as a signaling switch to convert JNK's role from pro- to anti-tumor signaling through the regulation of Hippo signaling activity by inhibiting PDPK1 protein (the second blue dashed oval). NOLC1 interacts with the EJC junction formed by SRRM2, CASC3, EIF4A3, and RBM8A proteins. It mediates Wnt/Notch signaling activity through the Notch intracellular domain (NICD) and monoubiquitylation of H3K23 (H3K18ac0K23ub1) by translocating to RNA Pol I (the third blue dashed oval).The color of molecules represents tumor suppressors (green), oncoproteins (red), inferred proteins (teal) and phosphoproteins (black ring). The color of protein molecule indicates whether the protein was induced (orange) or inhibited (blue). Each histone signature (C1, C2, C3, and C4) is highlighted using a distinct outer ring color. Phosphorylation, activation, and repression are indicated by Ⓟ, arrowheads (→), and cross-bars (⊣), respectively.
